alpha-meroacyl-1-ACP-2-cyclopropane-rings (cpd16905) in ModelSEED biochemistry

formula C65H123N2O8PRS, charge -1, mass 1123.0

Formed in:
- 2 S-Adenosyl-L-methionine + cis-21-cis-37--C52oyl-ACP <=> 2 S-Adenosyl-homocysteine + 2 H+ + alpha-meroacyl-1-ACP-2-cyclopropane-rings (rxn13441)
Consumed in:
- AMP + 2 H+ + alpha-meroacyl-1-ACP-2-cyclopropane-rings <=> ACP + alpha-meroacyl-1-AMP (rxn13462)